# Translation initiation factor complex
Organism: Escherichia coli K-12
Complex Portal accession: CPX-2244
Also called: 30S ribosomal translation pre-initiation complex

Required for initiation of protein synthesis, when the ribosome recruits an mRNA for translation and establishes the reading frame by binding initiator tRNA to the start codon in the P site of the small (30S) ribosomal subunit (CPX-3802). Assembles on the 30S subunit to form a transient 30S preinitiation complex (PIC). IF3 and IF2 are the first factors to arrive, forming an unstable 30S–IF2–IF3 complex. Subsequently, IF1 joins and locks the factors in a kinetically stable 30S PIC to which fMet-tRNAfMet is recruited. The complex dissociates on binding of the 50S ribosomal subunit.

Gene Ontology: tRNA binding (GO:0000049); ribosome binding (GO:0043022); translation initiation factor activity (GO:0003743)

Components:
- infB (Translation initiation factor IF-2, UniProt P0A705), 1 copy
- infC (Translation initiation factor IF-3, UniProt P0A707)
- infA (Translation initiation factor IF-1, UniProt P69222), 1 copy

PDB structures: 1zo1
Evidence: biological system reconstruction evidence based on inference from background scientific knowledge used in manual assertion (ECO:0005547)